AKR1C4 (Homo sapiens): relations recorded in Comparative Toxicogenomics Database
This database curates links between chemicals and genes. Its gene-to-gene pairs are inferred by rule, often only because both genes are linked to the same chemical, so the cited papers may not show a direct effect.

AKR1C4 catalyses a step that follows the step catalysed by ADCYAP1 [PMID 11158055, 19926922]; ADCYAP1R1 [PMID 11158055, 19926922]; ADIPOQ [PMID 11158055, 19081562]; AKR1C3 [PMID 8543560, 11158055, 12604236, 14672942, 19010312, 25463305]; AKR1D1 [PMID 7508385, 11158055, 12543708, 12604236, 18624455]; BMP2 [PMID 11158055, 20639315, 23313114]; CGA [PMID 11158055, 20926582]; CGB3 [PMID 11158055, 16085667, 18191855, 18832102, 19368227, 19541795 and 12 more]; CGB5 [PMID 11158055, 16085667, 18191855, 18832102, 19368227, 19541795 and 12 more]; CGB8 [PMID 11158055, 16085667, 18191855, 18832102, 19368227, 19541795 and 12 more]; CRH [PMID 11158055, 17170093]; CX3CL1 [PMID 11158055, 18292196]; CYP11A1 [PMID 11158055, 11502818, 15819722]; CYP1A1 [PMID 19879933, 21910479]; CYP1B1 [PMID 19879933, 21910479]; CYP3A4 [PMID 2509067, 21910479]; F2 [PMID 11158055, 22207716]; F2R [PMID 11158055, 22207716]; F2RL3 [PMID 11158055, 22207716]; FGF9 [PMID 11158055, 22798350, 22872763]; FSHB [PMID 11158055, 17099214, 17656051, 18325989, 18511507, 18535249 and 13 more]; GNRH1 [PMID 11158055, 19261682]; GSTA1 [PMID 11158055, 23650189]; GSTA3 [PMID 11158055, 18426392, 23650189]; HSD3B1 [PMID 11158055, 16054388].
AKR1C4 catalyses a step that follows the step catalysed by IGF1 [PMID 11158055, 17656051, 19081562, 21239528, 21315524, 21885231 and 3 more]; LEP [PMID 11158055, 19849856]; LEPR [PMID 11158055, 19849856]; LHB [PMID 11158055, 16740971, 17154301, 19617652, 19926922, 21220312 and 7 more]; NAMPT [PMID 11158055, 23315983]; NOG [PMID 11158055, 20639315]; NR5A1 [PMID 11158055, 20045459]; PAEP [PMID 11158055, 15852231]; PAPPA [PMID 11158055, 20130263]; POMC [PMID 11158055, 19489000, 21332028]; PRL [PMID 11158055, 12650681]; RAD50 [PMID 11158055, 21520325]; SMAD2 [PMID 11158055]; SMAD3 [PMID 11158055]; SRD5A1 [PMID 2339109, 7382504, 7650035, 10998348, 12604236, 14643063 and 2 more]; TGFB1 [PMID 11158055, 18511507]; TNF [PMID 11158055, 16891052, 19092986]; TP53 [PMID 21910479, 29471073]; VIP [PMID 11158055, 19926922].
AKR1C4 catalyses a step that precedes the step catalysed by AGT [PMID 21570127, 28235592]; AKR1C2 [PMID 11158055, 21570127]; AKR1C3 [PMID 19010312, 20036328, 21570127, 25463305]; AKR1D1 [PMID 18624455, 21570127]; CGA [PMID 18401014, 19228890, 19603415, 20610540, 21570127, 25016925 and 3 more]; CXCL8 [PMID 15780010, 21570127]; FSHB [PMID 15967414, 16837613, 17954979, 19228890, 20660033, 21570127 and 2 more]; INHBA [PMID 20660033, 21570127]; LHB [PMID 15525572, 15967414, 16303614, 16522735, 17379658, 17760987 and 8 more]; SRD5A1 [PMID 21570127, 23183084, 25463305]; TGFB1 [PMID 18635743, 21570127].
AKR1C4 changes the state of ABCG5 [PMID 17055487, 21570127]; ABCG8 [PMID 17055487, 21570127]; AHR [PMID 10478797, 21570127]; AR [PMID 12676605, 17021048, 17804755, 20438827, 21570127]; BID [PMID 21570127, 22615136, 23482746]; CASP3 [PMID 21570127, 23482746]; CDK2 [PMID 18850315, 21570127]; CDKN1A [PMID 18850315, 21570127]; CDKN1B [PMID 18850315, 21570127]; CHRNA4 [PMID 11517245, 21570127]; CHRNB2 [PMID 11517245, 21570127]; CRH [PMID 20702571, 21570127]; CRHR1 [PMID 20702571, 21570127]; CYP17A1 [PMID 14522586, 21570127]; CYP2C9 [PMID 21570127, 21768169]; EDN1 [PMID 21570127, 21795739]; ESR1 [PMID 11158055, 17003281]; ESR2 [PMID 11158055, 17003281, 19913605, 21570127]; FOXO1 [PMID 21570127, 21768169]; G6PC1 [PMID 21570127, 21768169]; GH1 [PMID 15772906, 21570127]; GNRH1 [PMID 10566683, 21570127]; HNF4A [PMID 21570127, 21768169]; HSD11B1 [PMID 11158055, 25526675]; HSD17B10 [PMID 11158055, 21570127, 25526675].
AKR1C4 changes the state of IGF1 [PMID 15809018, 21570127]; IGFBP1 [PMID 20085912, 21570127, 26604029]; IGFBP2 [PMID 15809018, 21570127]; IGFBP3 [PMID 15809018, 21570127]; IL11 [PMID 20074812, 21570127]; IL12A [PMID 20130130, 21570127]; IL12B [PMID 20130130, 21570127]; IL6 [PMID 16134523, 17000234, 21570127, 22546503]; INHBA [PMID 17636213, 21570127]; LEP [PMID 16048798, 21570127]; MMP3 [PMID 16009159, 21570127]; MMP7 [PMID 16009159, 21570127]; NCOA1 [PMID 21570127, 21768169]; NR1I2 [PMID 14613717, 16054614, 21291553, 21570127]; NR1I3 [PMID 21570127, 21768169]; NR3C1 [PMID 16507850, 17509631, 18060946, 21570127]; ORM1 [PMID 8946472, 16901474, 21570127]; ORM2 [PMID 8946472, 21570127]; PCK1 [PMID 21570127, 21768169]; PGR [PMID 1544902, 4375319, 7414049, 14579009, 14667981, 15189034 and 9 more]; PRL [PMID 20074812, 21570127, 26604029, 32004626]; PTK2 [PMID 21570127, 21933904, 23482746]; SHBG [PMID 21570127, 25349334]; TGFB1 [PMID 16403803, 21570127]; VEGFA [PMID 16888808, 21570127].
AKR1C4 controls consumption of 17,21-dihydroxy-5beta-pregnane-3,11,20-trione [PMID 8543560]; 17beta-hydroxy-5alpha-androstan-3-one [PMID 8543560, 11158055, 14672942]; 3alpha-hydroxy-5beta-pregnan-20-one [PMID 12604236]; 4-(N-nitrosomethylamino)-1-(3-pyridyl)butan-1-one [PMID 11306090]; 5-alpha-THDOC [PMID 12604236]; 5alpha-pregnane-3,20-dione [PMID 7382504, 10998348, 12604236]; 9,10-phenanthroquinone [PMID 21851338, 21910479]; 9-cis-retinal [PMID 21851338]; Benzo[a]pyrene-7,8-diol [PMID 21910479]; benzo[a]pyrene-7,8-dione [PMID 21910479]; chlordecone [PMID 2427522, 11158055]; hydroxy steroid [PMID 14672942]; indan-1-ol [PMID 8543560]; oxcarbazepine [PMID 25063510]; progesterone [PMID 11158055, 15987428].
AKR1C4 controls production of (20S)-20-hydroxypregn-4-en-3-one [PMID 11158055]; androstane-3,17-diol [PMID 11158055]; hydroxy steroid [PMID 14672942]; progesterone [PMID 21570127].
AKR1C4 has its state changed by ABCC1 [PMID 12018890, 23052202, 26598702]; AQP9 [PMID 15336539, 16968895, 19100828, 23563754, 25953102, 26598702]; CSF3 [PMID 22940758, 26598702]; SLC2A1 [PMID 17064664, 26598702].
AKR1C4 is affected by 1,10-phenanthroline [PMID 12604236]; 17beta-estradiol [PMID 20106945]; 18alpha-glycyrrhetinic acid [PMID 12604236]; 2,3,7,8-tetrachlorodibenzodioxine [PMID 20106945]; 4-hydroxybenzoic acid [PMID 27163852]; Arsenic [PMID 32525701]; Arsenic Trioxide [PMID 26598702]; CGP 52608 [PMID 28238834]; Medazepam [PMID 12604236]; NADP [PMID 14672942]; O-methyleugenol [PMID 32234424]; Thymophthalein [PMID 8543560]; aflatoxin B1 [PMID 20106945, 22100608, 27153756]; aldehyde [PMID 25014914]; atazanavir sulfate [PMID 33819548]; benzbromarone [PMID 12604236]; benzo[a]pyrene [PMID 27901495, 32234424]; bisphenol A [PMID 30903817]; butanal [PMID 26079696]; chenodeoxycholic acid [PMID 27174168, 33819548]; chloropicrin [PMID 26352163]; cisplatin [PMID 27392435]; cloxazolam [PMID 12604236]; cyclosporin A [PMID 20106945, 33819548]; deoxycholic acid [PMID 33819548].
AKR1C4 is affected by diazepam [PMID 11995921, 12604236]; flufenamic acid [PMID 12604236, 14672942]; flunitrazepam [PMID 11995921]; gamma-linolenic acid [PMID 20664735]; glycochenodeoxycholic acid [PMID 33819548]; glycocholic acid [PMID 33819548]; glycodeoxycholic acid [PMID 33819548]; hexestrol [PMID 12604236]; hydralazine [PMID 17183730]; indometacin [PMID 12604236]; meclofenamic acid [PMID 27163852]; medroxyprogesterone acetate [PMID 12604236]; nefazodone [PMID 33819548]; nitrazepam [PMID 11995921]; octyl gallate [PMID 27163852]; paracetamol [PMID 29067470, 33819548]; pentanal [PMID 26079696]; phenethyl caffeate [PMID 27163852]; phenolphthalein [PMID 8543560, 12604236]; propanal [PMID 26079696]; silicon dioxide [PMID 25895662]; sodium arsenite [PMID 29301061]; tartrazine [PMID 33819548]; urethane [PMID 28818685]; valproic acid [PMID 17183730, 29154799].
AKR1C4 is in a complex with RORA.